BRAP: innate immunity interactions
Curated in InnateDB. Organism: Homo sapiens.

Complex of 3 interactors (physical association). anti tag coimmunoprecipitation, embryonic kidney cell line, PMID 18332145
Complex of 4 interactors (physical association). anti tag coimmunoprecipitation, embryonic kidney cell line, PMID 18332145
KSR1 physically interacts with BRAP (physical interaction). anti tag coimmunoprecipitation, embryonic kidney cell line, PMID 14724641
LGALS2 interacts with BRAP (physical association). anti tag coimmunoprecipitation, fibroblast, kidney, PMID 19198608